Organism: Rickettsia bellii (strain RML369-C)

Member: Elongation factor P, gene efp (RBE_0972), UniProt Q1RHW1
  Location: Cytoplasm
  Function: Involved in peptide bond synthesis. Stimulates efficient translation and peptide-bond synthesis on native or reconstituted 70S ribosomes in vitro. Probably functions indirectly by altering the affinity of the ribosome for aminoacyl-tRNA, thus increasing their reactivity as acceptors for peptidyl transferase.
  Evidence for the pathway: by sequence model

Pathway: polypeptide chain elongation (protein biosynthesis) in Rickettsia bellii (strain RML369-C).
